A KEGG organism pathway
Organism: Homo sapiens (human) (Eukaryotes > Animals > Mammals > Primates)

Interactions and regulation:
  CCL3L3 group (CCL3L3, CCL3, CCL3L1, CCL5, CCL7, CCL8, CCL13, CCL14, CCL15, CCL16, CCL23) activates CCR1.
  CCL26 group (CCL26, CCL27, CCL28, CCL5, CCL7, CCL11, CCL13, CCL15, CCL23, CCL24) activates CCR3.
  CCL20 activates CCR6.
  CCL1 activates CCR8.
  CXCL1 group (CXCL1, CXCL2, CXCL3, CXCL8, CXCL6, CXCL5) activates CXCR1.
  CXCL12 activates ACKR3/CXCR4.
  IL10 activates the complex of IL10RB + IL10RA.
  TNF activates TNFRSF1A and TNFRSF1B.
  LTA activates TNFRSF1A, LTBR, TNFRSF1B and TNFRSF14.
  TNFSF14 activates LTBR and TNFRSF14.
  CCL5/CCL17/CCL22 activates CCR4.
  CXCL2 group (CXCL1, CXCL2, CXCL3, CXCL8, PPBP, CXCL6, CXCL5) activates CXCR2.
  IL6 activates IL6R.
  CCL27 group (CCL27, CCL2, CCL7, CCL8, CCL13) activates CCR2.
  CCL25 activates CCR9/ACKR4.
  IL2 activates the complex of IL2RG + IL2RB + IL2RA and the complex of IL2RG + IL2RB.
  TNFSF10 activates TNFRSF10B/TNFRSF10A and TNFRSF10D/TNFRSF10C.
  CCL4L1 group (CCL4L1, CCL3L3, CCL3, CCL3L1, CCL4, CCL5, CCL8, CCL4L2) activates CCR5.
  CCL27/CCL28 activates CCR10.
  CXCL13 group (CXCL13, CXCL10, CXCL9, PF4, PF4V1, CXCL11) activates CXCR3.
  CXCL13 activates CXCR5.
  XCL1/XCL2 activates XCR1.
  IL37/IL18 activates the complex of IL18RAP + IL18R1.
  CCL19/CCL21 activates CCR7/ACKR4.
  CX3CL1 activates CX3CR1.
  IL24/IL19/IL20 activates the complex of IL20RB + IL20RA.
  IL34 activates CSF1R.
  CSF1 activates CSF1R.
  IL24/IL20 activates the complex of IL20RB + IL22RA1.

Genes:
  CCL26 (10344): C-C motif chemokine ligand 26 [K05514, K21096]
  CXCL13 (10563): C-X-C motif chemokine ligand 13 [K10032]
  CCR9 (10803): C-C motif chemokine receptor 9 [K04184]
  CCL27 (10850): C-C motif chemokine ligand 27 [K16598]
  IL24 (11009): interleukin 24 [K05444, K22668]
  CCR1 (1230): C-C motif chemokine receptor 1 [K04176]
  CCR3 (1232): C-C motif chemokine receptor 3 [K04178]
  CCR4 (1233): C-C motif chemokine receptor 4 [K04179]
  CCR5 (1234): C-C motif chemokine receptor 5 [K04180]
  CCR6 (1235): C-C motif chemokine receptor 6 [K04181]
  CCR7 (1236): C-C motif chemokine receptor 7 [K04182]
  CCR8 (1237): C-C motif chemokine receptor 8 [K04183]
  CSF1 (1435): colony stimulating factor 1 [K05453]
  CSF1R (1436): colony stimulating factor 1 receptor [K05090; EC 2.7.10.1]
  IL34 (146433): interleukin 34 [K22633]
  CX3CR1 (1524): C-X3-C motif chemokine receptor 1 [K04192]
  IL37 (27178): interleukin 37 [K05485]
  CCR10 (2826): C-C motif chemokine receptor 10 [K04185]
  XCR1 (2829): X-C motif chemokine receptor 1 [K04193]
  CXCR3 (2833): C-X-C motif chemokine receptor 3 [K04188]
  CXCL1 (2919): C-X-C motif chemokine ligand 1 [K05505]
  CXCL2 (2920): C-X-C motif chemokine ligand 2 [K05505]
  CXCL3 (2921): C-X-C motif chemokine ligand 3 [K05505]
  IL19 (29949): interleukin 19 [K05444]
  IL2 (3558): interleukin 2 [K05429]
  IL2RA (3559): interleukin 2 receptor subunit alpha [K05068]
  IL2RB (3560): interleukin 2 receptor subunit beta [K05069]
  IL2RG (3561): interleukin 2 receptor subunit gamma [K05070]
  IL6 (3569): interleukin 6 [K05405]
  IL6R (3570): interleukin 6 receptor [K05055]
  IL6ST (3572): interleukin 6 cytokine family signal transducer [K05060]
  CXCL8 (3576): C-X-C motif chemokine ligand 8 [K10030]
  CXCR1 (3577): C-X-C motif chemokine receptor 1 [K04175]
  CXCR2 (3579): C-X-C motif chemokine receptor 2 [K05050]
  IL10 (3586): interleukin 10 [K05443]
  IL10RA (3587): interleukin 10 receptor subunit alpha [K05134]
  IL10RB (3588): interleukin 10 receptor subunit beta [K05135]
  IL18 (3606): interleukin 18 [K05482]
  CXCL10 (3627): C-X-C motif chemokine ligand 10 [K12671]
  CCL4L1 (388372): C-C motif chemokine ligand 4 like 1 [K12964]
  LTA (4049): lymphotoxin alpha [K05468]
  LTBR (4055): lymphotoxin beta receptor [K03159]
  CCL3L3 (414062): C-C motif chemokine ligand 3 like 3 [K05408]
  CXCL9 (4283): C-X-C motif chemokine ligand 9 [K05416]
  IL20 (50604): interleukin 20 [K05444, K22667]
  ACKR4 (51554): atypical chemokine receptor 4 [K04186]
  PF4 (5196): platelet factor 4 [K05407]
  PF4V1 (5197): platelet factor 4 variant 1 [K05407]
  IL20RA (53832): interleukin 20 receptor subunit alpha [K05136]
  IL20RB (53833): interleukin 20 receptor subunit beta [K05137]
  PPBP (5473): pro-platelet basic protein [K10029]
  CCL28 (56477): C-C motif chemokine ligand 28 [K05513]
  ACKR3 (57007): atypical chemokine receptor 3 [K04304]
  IL22RA1 (58985): interleukin 22 receptor subunit alpha 1 [K05138]
  CCL1 (6346): C-C motif chemokine ligand 1 [K05514]
  CCL2 (6347): C-C motif chemokine ligand 2 [K14624]
  CCL3 (6348): C-C motif chemokine ligand 3 [K05408]
  CCL3L1 (6349): C-C motif chemokine ligand 3 like 1 [K05408]
  CCL4 (6351): C-C motif chemokine ligand 4 [K12964]
  CCL5 (6352): C-C motif chemokine ligand 5 [K12499]
  CCL7 (6354): C-C motif chemokine ligand 7 [K05509]
  CCL8 (6355): C-C motif chemokine ligand 8 [K16596]
  CCL11 (6356): C-C motif chemokine ligand 11 [K16597]
  CCL13 (6357): C-C motif chemokine ligand 13 [K16595]
  CCL14 (6358): C-C motif chemokine ligand 14 [K05514, K21092]
  CCL15 (6359): C-C motif chemokine ligand 15 [K05511]
  CCL16 (6360): C-C motif chemokine ligand 16 [K05514, K21093]
  CCL17 (6361): C-C motif chemokine ligand 17 [K05514, K21083]
  CCL18 (6362): C-C motif chemokine ligand 18 [K05514, K21094]
  CCL19 (6363): C-C motif chemokine ligand 19 [K05512]
  CCL20 (6364): C-C motif chemokine ligand 20 [K14625]
  CCL21 (6366): C-C motif chemokine ligand 21 [K16062]
  CCL22 (6367): C-C motif chemokine ligand 22 [K05514, K21095]
  CCL23 (6368): C-C motif chemokine ligand 23 [K05511]
  CCL24 (6369): C-C motif chemokine ligand 24 [K05514, K21097]
  CCL25 (6370): C-C motif chemokine ligand 25 [K13072]
  CXCL6 (6372): C-X-C motif chemokine ligand 6 [K05506]
  CXCL11 (6373): C-X-C motif chemokine ligand 11 [K12672]
  CXCL5 (6374): C-X-C motif chemokine ligand 5 [K05506]
  XCL1 (6375): X-C motif chemokine ligand 1 [K05507]
  CX3CL1 (6376): C-X3-C motif chemokine ligand 1 [K05508]
  CXCL12 (6387): C-X-C motif chemokine ligand 12 [K10031]
  CXCR5 (643): C-X-C motif chemokine receptor 5 [K04190]
  XCL2 (6846): X-C motif chemokine ligand 2 [K05507]
  TNF (7124): tumor necrosis factor [K03156]
  TNFRSF1A (7132): TNF receptor superfamily member 1A [K03158]
  TNFRSF1B (7133): TNF receptor superfamily member 1B [K05141]
  CCR2 (729230): C-C motif chemokine receptor 2 [K04177]
  CXCR4 (7852): C-X-C motif chemokine receptor 4 [K04189]
  TNFSF14 (8740): TNF superfamily member 14 [K05477]
  TNFSF10 (8743): TNF superfamily member 10 [K04721]
  TNFRSF14 (8764): TNF receptor superfamily member 14 [K05152]
  TNFRSF10D (8793): TNF receptor superfamily member 10d [K04722, K22702]
  TNFRSF10C (8794): TNF receptor superfamily member 10c [K04722, K22701]
  TNFRSF10B (8795): TNF receptor superfamily member 10b [K04722]
  TNFRSF10A (8797): TNF receptor superfamily member 10a [K04722]
  IL18RAP (8807): interleukin 18 receptor accessory protein [K05174]
  IL18R1 (8809): interleukin 18 receptor 1 [K05173]
  CXCL14 (9547): C-X-C motif chemokine ligand 14 [K10033]
  CCL4L2 (9560): C-C motif chemokine ligand 4 like 2 [K12964]

This pathway is Viral protein interaction with cytokine and cytokine receptor - Homo sapiens (human).
KEGG pathway hsa04061
Class: Environmental Information Processing > Signaling molecules and interaction

Viruses have evolved diverse mechanisms to evade detection and destruction by the immune system, including copying and repurposing host cytokine and cytokine receptor genes. Viral cytokines and cytokine receptors, together with a group of structurally unique, soluble, cytokine-binding or cytokine receptor-binding proteins, represent the three major molecular strategies for subversion and modulation of the host cytokine networks mainly in large DNA viruses. Viral cytokines and cytokine receptor homologs, including other binding proteins, may activate or inhibit cytokine signaling and possibly affect different aspects of immunity.

Network elements:
  HPV E6 to extrinsic apoptotic pathway (N00350): E6 -| TNFRSF1A
  HCMV vIL10 to IL10-JAK-STAT signaling pathway (N00416): vIL10 -> IL10R -> JAK1 -> STAT3
  HCMV vCXCL to CXCR-GNB/G-PI3K-AKT signaling pathway (N00427): vCXCL1 -> CXCR2
  HCMV UL22A to CCR5-GNB/G-PLCB/G-PKC signaling pathway (N00429): UL22A -| CCL5
  HTLV-1 p12 to Jak-STAT signaling pathway (N00491): P12 -> IL2RB/G -> JAK1/3 -> STAT5 => IL2
  HSV gD to HVEM-NFKB signaling pathway (N00560): GD -> TNFRSF14 -> TRAF2/5 -> IKK -> NFKBIA -> NFKB => (BIRC2,BIRC3,NFKB1,RELA,CCL2)

Drugs:
  Ancriviroc (USAN/INN); Vicriviroc maleate (USAN); Aplaviroc hydrochloride (USAN); Maraviroc (JAN/INN); Cenicriviroc (USAN/INN); Leronlimab (USAN/INN); Quisovalimab (USAN/INN)

References:
  Alcami A. Viral mimicry of cytokines, chemokines and their receptors. Nat Rev Immunol 3:36-50 (2003) doi:10.1038/nri980
  Pontejo SM and Murphy PM. Chemokines encoded by herpesviruses. J Leukoc Biol 102:1199-1217 (2017) doi:10.1189/jlb.4RU0417-145RR
  de Munnik SM et al. Modulation of cellular signaling by herpesvirus-encoded G protein-coupled receptors. Front Pharmacol 6:40 (2015) doi:10.3389/fphar.2015.00040
  Vischer HF et al. Herpesvirus-encoded GPCRs: neglected players in inflammatory and proliferative diseases? Nat Rev Drug Discov 13:123-39 (2014) doi:10.1038/nrd4189
  Smith CA et al. Poxvirus genomes encode a secreted, soluble protein that preferentially inhibits beta chemokine activity yet lacks sequence homology to known chemokine receptors. Virology 236:316-27 (1997) PMID:9325239
  Isegawa Y et al. Human herpesvirus 6 open reading frame U12 encodes a functional beta-chemokine receptor. J Virol 72:6104-12 (1998) PMID:9621074
  Damon I et al. Broad spectrum chemokine antagonistic activity of a human poxvirus chemokine homolog. Proc Natl Acad Sci U S A 95:6403-7 (1998) PMID:9600978
  Dewin DR et al. Identification and characterization of U83A viral chemokine, a broad and potent beta-chemokine agonist for human CCRs with unique selectivity and inhibition by spliced isoform. J Immunol 176:544-56 (2006) doi:10.4049/jimmunol.176.1.544
  Fitzsimons CP et al. Chemokine-directed trafficking of receptor stimulus to different g proteins: selective inducible and constitutive signaling by human herpesvirus 6-encoded chemokine receptor U51. Mol Pharmacol 69:888-98 (2006) doi:10.1124/mol.105.015222
  Wang D et al. Human cytomegalovirus encodes a highly specific RANTES decoy receptor. Proc Natl Acad Sci U S A 101:16642-7 (2004) doi:10.1073/pnas.0407233101
  Viejo-Borbolla A et al. Enhancement of chemokine function as an immunomodulatory strategy employed by human herpesviruses. PLoS Pathog 8:e1002497 (2012) doi:10.1371/journal.ppat.1002497
  Alejo A et al. A chemokine-binding domain in the tumor necrosis factor receptor from variola (smallpox) virus. Proc Natl Acad Sci U S A 103:5995-6000 (2006) doi:10.1073/pnas.0510462103
  Tadagaki K et al. Human herpesvirus 7 open reading frames U12 and U51 encode functional beta-chemokine receptors. J Virol 79:7068-76 (2005) doi:10.1128/JVI.79.11.7068-7076.2005
  Lee C et al. Macrophage activation through CCR5- and CXCR4-mediated gp120-elicited signaling pathways. J Leukoc Biol 74:676-82 (2003) doi:10.1189/jlb.0503206
  Najarro P et al. Yaba-like disease virus protein 7L is a cell-surface receptor for chemokine CCL1. J Gen Virol 84:3325-36 (2003) doi:10.1099/vir.0.19591-0
  Najarro P et al. Yaba-like disease virus chemokine receptor 7L, a CCR8 orthologue. J Gen Virol 87:809-16 (2006) doi:10.1099/vir.0.81427-0
  Catusse J et al. Immunomodulation by herpesvirus U51A chemokine receptor via CCL5 and FOG-2 down-regulation plus XCR1 and CCR7 mimicry in human leukocytes. Eur J Immunol 38:763-77 (2008) doi:10.1002/eji.200737618
  Liu Y et al. The EBV IL-10 homologue is a selective agonist with impaired binding to the IL-10 receptor. J Immunol 158:604-13 (1997) PMID:8992974
  Yoon SI et al. Same structure, different function crystal structure of the Epstein-Barr virus IL-10 bound to the soluble IL-10R1 chain. Structure 13:551-64 (2005) doi:10.1016/j.str.2005.01.016
  Kotenko SV et al. Human cytomegalovirus harbors its own unique IL-10 homolog (cmvIL-10). Proc Natl Acad Sci U S A 97:1695-700 (2000) doi:10.1073/pnas.97.4.1695
  Chang WL et al. Human cytomegalovirus-encoded interleukin-10 homolog inhibits maturation of dendritic cells and alters their functionality. J Virol 78:8720-31 (2004) doi:10.1128/JVI.78.16.8720-8731.2004
  Li H et al. Detection of direct binding of human herpesvirus 8-encoded interleukin-6 (vIL-6) to both gp130 and IL-6 receptor (IL-6R) and identification of amino acid residues of vIL-6 important for IL-6R-dependent and -independent signaling. J Virol 75:3325-34 (2001) doi:10.1128/JVI.75.7.3325-3334.2001
  Nicot C et al. HTLV-1 p12(I) protein enhances STAT5 activation and decreases the interleukin-2 requirement for proliferation of primary human peripheral blood mononuclear cells. Blood 98:823-9 (2001) doi:10.1182/blood.v98.3.823
  Xiang Y and Moss B. IL-18 binding and inhibition of interferon gamma induction by human poxvirus-encoded proteins. Proc Natl Acad Sci U S A 96:11537-42 (1999) doi:10.1073/pnas.96.20.11537
  Bartlett NW et al. A new member of the interleukin 10-related cytokine family encoded by a poxvirus. J Gen Virol 85:1401-12 (2004) doi:10.1099/vir.0.79980-0
  Strockbine LD et al. The Epstein-Barr virus BARF1 gene encodes a novel, soluble colony-stimulating factor-1 receptor. J Virol 72:4015-21 (1998) PMID:9557689
  Snow AL and Martinez OM. Epstein-Barr virus: evasive maneuvers in the development of PTLD. Am J Transplant 7:271-7 (2007) doi:10.1111/j.1600-6143.2006.01650.x
  Shim AH et al. Multipronged attenuation of macrophage-colony stimulating factor signaling by Epstein-Barr virus BARF1. Proc Natl Acad Sci U S A 109:12962-7 (2012) doi:10.1073/pnas.1205309109
  Filippova M et al. The human papillomavirus 16 E6 protein binds to tumor necrosis factor (TNF) R1 and protects cells from TNF-induced apoptosis. J Biol Chem 277:21730-9 (2002) doi:10.1074/jbc.M200113200
  Brunetti CR et al. A secreted high-affinity inhibitor of human TNF from Tanapox virus. Proc Natl Acad Sci U S A 100:4831-6 (2003) doi:10.1073/pnas.0737244100
  Sciortino MT et al. Involvement of gD/HVEM interaction in NF-kB-dependent inhibition of apoptosis by HSV-1 gD. Biochem Pharmacol 76:1522-32 (2008) doi:10.1016/j.bcp.2008.07.030
  Smith W et al. Human cytomegalovirus glycoprotein UL141 targets the TRAIL death receptors to thwart host innate antiviral defenses. Cell Host Microbe 13:324-35 (2013) doi:10.1016/j.chom.2013.02.003
